Pathway figure: Network of transcription factors that controls TCA cycle flux during steady-state growth in batch cultures grown either on glucose or galactose ()
Paper: Unraveling condition-dependent networks of transcription factors that control metabolic pathway activity in yeast. Sarah-Maria Fendt, et al. Mol Syst Biol. 2010;6:432-432. PMC3010106, F4

Caption: Network of transcription factors that controls TCA cycle flux during steady-state growth in batch cultures grown either on glucose or galactose (). Line thickness indicates the magnitude of difference to the wild type.
